Azetidinecarboxylic Acid
Homo sapiens, Comparative Toxicogenomics Database, MeSH D001383

Azetidinecarboxylic Acid results in increased expression of protein:
- CRYAB, HSPB1 (PMID 8113214)

Effects on cell and tissue processes:
- Azetidinecarboxylic Acid affects cellular response to stress, in Skin, Cell Line, Tumor (PMID 3093479)
- Azetidinecarboxylic Acid affects mannosylation, in Skin, Cell Line, Tumor (PMID 3667605)
- Azetidinecarboxylic Acid affects oligosaccharide-lipid intermediate biosynthetic process, in Skin, Cell Line, Tumor (PMID 3667605)
- Azetidinecarboxylic Acid affects response to stress, in Skin, Cell Line, Tumor (PMID 3667605)
